Organism: Chloroflexia
Source: RegPrecise 3
Regulator type: Transcription factor
Genomes: Chloroflexus aggregans DSM 9485 (2 genes); Chloroflexus sp. Y-400-fl (2 genes)
Most common sites: AAACATCAGATGATATGATCTTT, ATACATCAGATGATCTGATGTTT, AAACATCAGATCATCAGATGAAT

Regulated gene orthologs, most conserved first:
- COG0730 (predicted transporter): 2 of 2 genomes (Cagg_1085, Chy400_3102)
- Cagg_1084 (Transcriptional regulator, GntR family): 2 of 2 genomes (Cagg_1084, Chy400_3103)

Regulog: Cagg_1084 - Chloroflexia
Regulator family: GntR/Others
